# Zur regulon

Organism: Clostridium tetani E88
Source: RegPrecise 3
Regulator type: Transcription factor
Regulation mode: repressor
Size: 8 genes in 3 operons
Method: comparative genomics reconstruction; positions are relative to the first gene's start codon

Regulated operons:
- yciC-yciC2-CAC1592-CAC1591. Site: TAAATGCAAATCATTTGCATTTA at -34 (score 6.8). Genes: yciC (CTC00941): Putative metal chaperone, involved in Zn homeostasis, GTPase of COG0523 family; yciC2 (CTC00940): Putative metal chaperone, involved in Zn homeostasis, GTPase of COG0523 family; CAC1592 (CTC00939): ABC transporter, permease protein; CAC1591 (CTC00938): ABC transporter, substrate-binding protein.
- znuA. Sites: TACTTGCAAATAGTTTGCAATAT at -105 (score 5.9); TAAATGCAAACGATTTGCAAAAG at -40 (score 6.1). Genes: znuA (CTC02360): Zinc ABC transporter, periplasmic-binding protein ZnuA.
- znuC-znuB-zur. Sites: CTTTTGCAAATCGTTTGCATTTA at -103 (score 6.1); ATATTGAATAGCATTTGAAAATA at -89 (score 4.9); ATATTGCAAACTATTTGCAAGTA at -38 (score 5.9). Genes: znuC (CTC02361): Zinc ABC transporter, ATP-binding protein ZnuC; znuB (CTC02362): Zinc ABC transporter, inner membrane permease protein ZnuB; zur (CTC02363): Zinc homeostasis transcriptional regulator Zur, Fur family.

Biological process: Zinc homeostasis
Effector: Zinc ion, (Zn2+)
Regulator family: FUR
Regulator locus tag: CTC02363
Regulog: Zur - Clostridia-1
